8-amino-7-oxononanoate biosynthesis IV

Organisms with evidence: Escherichia coli str. K-12 substr. MG1655, Bacillus subtilis
Source: MetaCyc
The source copy stores no step order; order and directions below are inferred from shared metabolites.

Steps:
1. glutaryl-CoA + a malonyl-[acp] + H+ => a 3-oxopimeloyl-[acp] + coenzyme A + CO2 (RXN-22027)
   enzyme: 3-oxopimeloyl-[acp] synthase, gene not recorded
2. a 3-oxopimeloyl-[acp] + NADPH + H+ => a (3R)-3-hydroxypimeloyl-[acp] + NADP+ (EC 1.1.1.100; RXN-22026)
   enzyme: 3-oxopimeloyl-[acyl-carrier-protein] reductase, gene not recorded
3. a (3R)-3-hydroxypimeloyl-[acp] => a 2-enoyl-pimeloyl-[acp] + H2O (EC 4.2.1.59; RXN-22025)
   enzyme: (3R)-3-hydroxypimeloyl-[acp] dehydratase, gene not recorded
4. a 2-enoyl-pimeloyl-[acp] + NADH + H+ => a pimeloyl-[acp] + NAD+ (EC 1.3.1.9; RXN-22024)
   enzyme: enoyl-(acyl-carrier-protein) reductase [NADH], gene not recorded
5. a pimeloyl-[acp] + L-alanine + H+ => 8-amino-7-oxononanoate + CO2 + a soluble [acyl-carrier protein] (EC 2.3.1.47; RXN-11484)
   enzyme: 8-amino-7-oxononanoate synthase [Escherichia coli], encoded by bioF (b0776); located in cytosol
   enzyme: 8-amino-7-oxononanoate synthase [Bacillus subtilis], encoded by bioF

Genes (1): bioF

Identifier: PWY-8203
Synonyms: 8-amino-7-oxononanoate biosynthesis IV,7-keto-8-aminopelargonate biosynthesis IV
Pathway class: 8-Amino-7-oxononanoate Biosynthesis
Expected taxonomic range: Alphaproteobacteria
